Organism: Homo sapiens
Source: CollecTRI2
Regulator class: transcription cofactor
Content: signed links from curated resources and from text mining of abstracts (ExTRI2); counts in brackets are statements of an increase or a decrease

Activated targets (1):
- BAX (BCL2 associated X, apoptosis regulator): ExTRI2; PMID 21457754

Repressed targets (5):
- CCND1 (cyclin D1): ExTRI2; PMID 21457754
- IRS1 (insulin receptor substrate 1): ExTRI2; PMID 21457754
- PPARG (peroxisome proliferator activated receptor gamma): ExTRI2; PMID 30545633
- ACACA (acetyl-CoA carboxylase alpha): ExTRI2; PMID 30545633
- BCL2 (BCL2 apoptosis regulator): ExTRI2; PMID 21457754

Regulator: CRYM (crystallin mu)
